Pathway figure: The genetic/immune landscape of colorectal cancer and therapeutic implications
Paper: Advances in radiotherapy and targeted therapies for rectal cancer. Alexandra Sermeus, et al. World J Gastroenterol. 2014 Jan 7;20(1):1-5. PMC3885997, F2

Caption: The genetic/immune landscape of colorectal cancer and therapeutic implications. The concept of personalized treatments in colorectal cancer should be based on integral knowledge of both tumor and immune cell signatures that would ideally provide therapeutic targets as well. A: As a result of genome profiling, epidermal growth factor receptor (EGFR) and vascular endothelial growth factor (VEGF) have been identified as promising targets for personalized therapies, while other biomarkers, like p53 mutations, 18q loss and microsatellite instability, lack prognostic/predictive value. The immune profile of colorectal cancer is rather unique with regard to macrophages (and Tregs), which unexpectedly point to favourable prognosis, yet being immunosuppressive in the most tumor types. Hence, the monocyte lineage of myeloid cells may reveal antitumor M1-like polarization within the compartment of tumor-associated macrophages. The granulocyte lineage of myeloid cells, comprising undifferentiated myeloid-derived suppressor cells (MDSC), feature clear protumor N2-like polarization and contribute to poor prognosis. Those cells overexpress Arg that causes L-arginine depletion and thereby suppresses antitumor T-cell immunity; B: We hypothesize that Arg+ neutrophils and MDSC may also display radioprotective properties, as L-arginine deficiency would neutralize the radiosensitizing potential of M1 macrophages. Indeed, classically activated M1 macrophages are known to produce the radiosensitizing molecule nitric oxide (NO) through the iNOS/L-arginine pathway. Therefore, Arg+ neutrofils and MDSC emerge as promising biomarkers and candidates for future targeted therapies, aiming at reversing impaired immune and radiation responses.
